Relations of Homo sapiens CSPG4P2Y in Comparative Toxicogenomics Database, through Pathway Commons

CSPG4P2Y is affected by valproic acid [PMID 29154799].